MNXR99488: FMN dependent monooxygenase butanesulfonate

Reaction: butanal + FMN + sulfite + H2O = Flavin mononucleotide reduced + Butanesulfonate + O2
Not balanced or not checked.
Compounds:
- butanal (MNXM1017; chebi:15743), C4H8O, charge 0, SMILES CCCC=O
- FMN (MNXM1364147; chebi:17621), C17H21N4O9P, charge 0, SMILES CC1=C(C)C=C2C(=C1)N=C1C(=O)NC(=O)N=C1N2C[C@H](O)[C@H](O)[C@H](O)COP(=O)(O)O
- sulfite (MNXM726339; chebi:17359), O3S, charge -2, SMILES O=S([O-])[O-]
- H2O (WATER; mnx:WATER), H2O, charge 0, SMILES [H]O[H]
- Flavin mononucleotide reduced (MNXM162674; biggM:fmnRD)
- Butanesulfonate (MNXM730562; biggM:buts)
- O2 (MNXM735438; chebi:15379), O2, charge 0, SMILES O=O

The same reaction in each source database:
- BiGG FDMO2_1 (FMN dependent monooxygenase butanesulfonate): Butanal C4H8O + FMN C17H19N4O9P + H+ + H2O H2O + Sulfite = O2 O2 + Butanesulfonate C4H9O3S + Flavin mononucleotide reduced C17H21N4O9P
